Organism: Homo sapiens

Regulation collected from pathway and interaction resources:
- AR (Androgen receptor) regulates transcription of [this gene product] [HTRIdb; PMID 20610535]

Intercellular roles and location: transmembrane, transmembrane predicted

Target: SMIM21
Identifier: Q3B7S5
Protein name: Small integral membrane protein 21